Glycogen synthase catalyzes the addition of glucose residues to the non-reducing end of a (1,4)-alpha-D-glucose multimer
Signed pathway graph from Reactome. Organism: Homo sapiens.

- UDPglucose activates or gives rise to (+) GYG2; UDP; GYG1
- GYG2 activates or gives rise to (+) GYG2; UDP
- glycogen synthase 1 tetramer, I form activates or gives rise to (+) GYG1
- GYG1 activates or gives rise to (+) UDP; GYG1
- glycogen synthase 2 tetramer, I form activates or gives rise to (+) UDP

Genes (2): GYG1, GYG2